Curated chemical-gene interactions, Comparative Toxicogenomics Database (part 2 of 4)
Organism: Mus musculus

- Mtf2, Mthfr, Mtln, Mtmr7, Muc17, Muc4, Muc5b, Mug3-ps, Mup1, Mup12, Mxd3, Mybbp1a, Myg1, Myh11, Myh7b, Myl9, Mylk, Myo5c, Myo7a, Myom1, Mzt2, Naa10, Naa80, Nadsyn1, Naip6, Nat9, Nav2, Ncapd3, Nckap5l, Nckipsd, Ndor1, Ndufa11, Ndufa12, Ndufa13, Ndufa2, Ndufa3, Ndufa6, Ndufa8, Ndufb4, Ndufb4c, Ndufb7, Ndufs7, Ndufs8, Ndufv3, Neat1, Neil1, Nek8, Nenf, Neurl2, Nfe2l2, Nfia, Nfkbiz, Ngf, Nisch, Nkx6-2, Nle1, Nlgn2, Nlrp1b, Nlrp6, Nmnat1, Nmrk1, Nob1, Noc2l, Noct, Nol12, Nol3, Nop2, Nop56, Nos3, Nox1, Nox4, Noxa1, Noxred1, Npff, Npr1, Nr1d1, Nr1h2, Nr1h4, Nr1h5, Nr1i3, Nr4a1, Nrap, Nrbp2, Nrep, Nrgn, Nrm, Nrn1l, Nrp, Nrp1, Nrros, Nsun5, Ntng2, Nudt13, Nudt17, Nudt22, Nudt6, Nup210l, Nupr1, Nxf1, Nyap1, Oas1b, Oas1g, Oas2, Odad1, Odf2l, Ogfrl1, Ogt, Omp, Or2y7, Orc4, Orm2, Orm3, Osmr, Otud5, Ovgp1, Ovol3, P2rx3, P2rx5, P2rx7, Pabpn1, Pam16, Pan2, Pan3, Park7, Parp10, Parp2, Parp6, Pate14, Pax9, Paxbp1, Pbx4, Pcbp4, Pcdhb19, Pced1b, Pcgf1, Pcgf2, Pcolce, Pcsk4, Pcsk9, Pcyox1l, Pcyt1b, Pcyt2, Pdcd5, Pde4a, Pde4c, Pde6a, Pde8b, Pdilt, Pdk1, Pdlim3 (PMID 38685157)
- Pdlim7, Pdrg1, Pdss1, Pdxp, Pdzd4, Pdzd7, Pdzd9, Pdzk1ip1, Pear1, Peg3os, Per1, Per2, Per3, Pex10, Pfdn4, Pfdn5, Pfdn6, Pfkfb4, Pheta1, Phf1, Phf11d, Phf12, Phf21a, Phf24, Phgdh, Phkg2, Phldb1, Phtf1os, Piezo2, Pigp, Pigv, Pik3c2g, Pik3r6, Pin4, Pinx1, Pisd-ps1, Pisd-ps2, Pitpnm1, Pkn3, Plcb2, Plcb4, Plcd3, Plcxd1, Plekha4, Plekhg2, Plekhn1, Plekho1, Plekhs1, Plgrkt, Plin4, Plk1, Plk3, Plk5, Plp2, Plpp5, Plppr2, Plscr3, Pltp, Pmel, Pmm2, Pnisr, Pnldc1, Pnma1, Podn, Podnl1, Pofut2, Pofut4, Poglut2, Pogz, Pold1, Poli, Polm, Polr1b, Polr2f, Polr2h, Polr2i, Polr2j, Polr3h, Porcn, Pot1b, Ppan, Ppcdc, Ppdpf, Ppox, Ppp1cc, Ppp1r12c, Ppp1r14a, Ppp1r14b, Ppp1r1b, Ppp1r35, Ppp1r3g, Ppp1r9a, Ppp2r3d, Ppp3ca, Pradc1, Prdm10, Prdm15, Prdm9, Prickle1, Prickle3, Prim1, Prkab1, Prkag2os1, Prkcg, Prkn, Prkrip1, Prob1, Prodh2, Prpf39, Prpf40b, Prr15l, Prr22, Prr3, Prr7, Prrt1, Prss36, Prss53, Prss8, Prtn3, Psd, Psenen, Psmb3, Psmb5, Psmb6, Psme1, Psmg4, Pstpip1, Ptbp2, Ptch2, Ptgds, Ptger1, Ptms, Ptp4a1, Ptprs, Pwwp2a, Pwwp3a, Pygo2, Qtrt1, Qtrt2, Rab13, Rab26os, Rab3il1, Rab4b, Rabep2, Rabggta, Rabl6, Rac3, Rad52, Rai1, Ramp2 (PMID 38685157)
- Ranbp3, Ranbp3l, Rap1gap, Rapgef4, Rarg, Rarres2, Rasa4, Rasal3, Rasgrp2, Rasgrp4, Rasip1, Raver1, Rbak, Rbfaos, Rbis, Rbm12b1, Rbm12b2, Rbm26, Rbm28, Rbm38, Rbm5, Rec114, Recql5, Rem1, Reno1, Rev1, Rex1bd, Rexo5, Rfx1, Rgl2, Rgl3, Rgs19, Rhbdf1, Rhbdl1, Rhbdl3, Rhno1, Rida, Ring1, Ripor3, Rmc1, Rn45s, Rnasek, Rnf126, Rnf166, Rnf215, Rnf25, Rnf8, Robo3, Robo4, Romo1, Rp9, Rpain, Rpgrip1, Rph3al, Rpia, Rpl12, Rpl13a, Rpl14, Rpl17, Rpl18a, Rpl19, Rpl21, Rpl24, Rpl27, Rpl28, Rpl31, Rpl35, Rpl35a, Rpl36, Rpl37, Rpl37rt, Rpl38, Rpp21, Rpp38, Rps12, Rps15, Rps17, Rps18, Rps19bp1, Rps19-ps3, Rps20, Rps25, Rps6kb2, Rps6-ps4, Rpsa, Rpusd1, Rras, Rrp1b, Rrp9, Rsad1, Rtkn, Rtl8a, Rtl8b, Rufy2, Rundc3a, Rwdd2a, Rwdd3, Rxrg, S100a1, S100a11, S100a6, Saa3, Safb2, Samd1, Samd11, Samd14, Samd9l, Sbno2, Scaf1, Scand1, Scara3, Scarf1, Scarf2, Scgb3a1, Scnm1, Scnn1a, Sdccag8, Fut2b, Sec16b, Sec31b, Sec61a2, Selenok, Selenom, Sema3a, Sema3b, Sema4g, Sema6a, Sema6c, Septin1, Septin4, Serpina4-ps1, Serpinb9b, Sertad1, Setd1a, Setd4, Setd6, Sf1, Sf3a2, Sf3b1, Sf3b5, Sfi1, Sfn, Sfswap, Sftpa1, Sgf29, Sh2b2, Sh2d3c, Sh2d7, Sh3bgrl3, Mnmip1 (PMID 38685157)
- Sh3gl1, Sh3tc2, Shank3, Sharpin, Shc3, Shf, Shfl, Shld1, Shroom1, Siah1a, Siglecg, Simc1, Sipa1, Sirt2, Sirt4, Sirt6, Six4, Slc10a6, Slc12a5, Slc12a7, Slc12a9, Slc15a2, Slc16a11, Slc16a4, Slc16a6, Slc17a1, Slc17a3, Slc1a5, Slc20a1, Slc22a17, Slc67a1, Slc24a5, Slc25a27, Slc25a45, Slc26a10, Slc27a1, Slc27a3, Slc2a4, Slc2a4rg-ps, Slc38a6, Slc38a9, Slc39a2, Slc39a5, Slc44a2, Slc4a1, Slc4a3, Slc4a9, Slc50a1, Slc5a2, Slc66a1, Slc6a16, Slc6a18, Slc6a7, Slc6a9, Slc7a10, Slc7a6os, Slco1a6, Slco1a8, Slco4a1, Slirp, Slx1b, Slx4, Smarcd1, Smarcd3, Smg9, Smim26, Tzmp1, Smlr1, Smn1, Smpd2, Smpd4, Smpd5, Smtn, Smyd5, Snapc4, Snca, Snhg1, Snhg12, Snhg16, Snhg17, Snhg3, Snhg7, Snn, Snora31, Snora33, Snora65, Snora69, Snora70, Snord104, Snord52, Snord99, Snrpa, Snrpa1, Snrpd1, Snrpd2, Snx32, Socs2, Sod1, Sorbs3, Sox17, Sox6os, Sp100, Spa17, Spag1, Spata22, Spata24, Spata2l, Spc24, Spef1, Speg, Spice1, Spout1, Sppl2b, Sptbn5, Sra1, Srek1, Srpk2, Srrm4os, Srsf11, Srsf4, Srsf6, Srsf7, Ssbp1, Ssbp4, Ssc5d, Stab1, Stac3, Stap2, Stard9, Stat2, Stk11, Stk11ip, Whr1, Stk25, Stkld1, Stmp1, Stoml1, Stra6, Strada, Stub1, Stx16, Stx1a, Stx4a, Stxbp2, Sult1c2, Sult1d1, Sult5a1, Supt20, Supt3, Surf2 (PMID 38685157)
- Sycp3, Syde1, Syt15, Sytl1, Tab1, Tada2a, Taf10, Taf1a, Taf1c, Taf1d, Taf4, Tagap1, Tagln, Tagln3, Tamalin, Taok2, Tarbp1, Tardbp, Tars2, Tas1r3, Tatdn3, Tbc1d19, Tbc1d8, Tbce, Tbp, Tbx1, Tbx2, Tbx3os1, Tbx6, Tcea2, Tcea3, Tceal8, Tcf3, Tcf7l2, Tchp, Tcim, Tcirg1, Tctn1, Tctn3, Tdrd12, Tecr, Tekt4, Tenm4, Tepsin, Tert, Tesmin, Tet2, Tex9, Tfap4, Tfeb, Tfpt, Tgfb1i1, Tgfbr3l, Tha1, Thbs1, Thbs3, Thoc1, Thpo, Thy1, Tia1, Timm10b, Timm9, Tlcd1, Tle2, Tmc4, Tmco6, Tmem102, Tmem106a, Tmem150a, Tmem161b, Tmem163, Tmem175, Tmem176a, Tmem179b, Tmem181b-ps, Tmem191, Tmem205, Tmem223, Tmem238, Tmem25, Tmem255a, Tmem256, Tmem258, Tmem259, Catsperh, Tmem265, Tmem273, Tmem44, Tmem53, Tmem60, Tmem82, Tmem87a, Tmod1, Tmod4, Tmprss2, Tmsb10, Tmt1a2, Tmt1b, Tnc, Tnfrsf25, Tnfsf12, Tnfsf13, Tnik, Tnip2, Tnk1, Tnnt2, Tnrc6a, Tnxb, Tomm20l, Tomm34, Tomm40l, Tonsl, Top3b, Tpcn2, Tpgs1, Tpm2, Tpra1, Traf7, Trappc14, Trib3, Trim11, Trim12a, Trim12c, Trim39, Trim46, Trim47, Trim7, Trip10, Trit1, Trmo, Trmt1, Trmt13, Trmt1l, Trp53, Trp53i13, Trpt1, Trpv3, Tspyl2, Tsr3, Ttc12, Ttc32, Ttc36, Ttc41, Tti2, Ttll10, Ttll3, Tubgcp3, Tug1, Tulp2, Tulp3 (PMID 38685157)
- Tut1, Txlng, Txn1, Uba7, Ubap1l, Ubc, Ubl5, Uimc1, Unc119, Unc45a, Unk, Uqcc2, Uqcc3, Uqcc5, Uqcr11, Uqcrq, Urml, Uros, Ushbp1, Usp28, Usp35, Usp44, Utp14a, Vamp1, Vars1, Vcan, Vcf2, Vps16, Vps72, Vps9d1, Vsig10l, Vsig2, Vwce, Washc1, Wbscr25, Wdfy1, Wdr38, Wdr4, Wdr6, Wdr62, Wdr90, Wdr91, Wfdc2, Wnk4, Wnt4, Wsb1, Wtip, Xab2, Xaf1, Xndc1, Xpa, Xylb, Yeats2, Yipf2, Yju2b, Ypel1, Ypel3, Chchd2l2, Zbtb25, Zbtb26, Zbtb48, Zbtb49, Zc3h11a, Zc3h12a, Zc3h13, Zc3h3, Zc3h7a, Zcchc4, Zcchc7, Zcchc8, Zcrb1, Zdhhc1, Zeb1os1, Zfas1, Zfhx2, Zfp1, Zfp101, Zfp14, Zfp142, Zfp182, Zfp219, Zfp239, Zfp263, Zfp276, Zfp280c, Zfp280d, Zfp384, Zfp386, Zfp408, Zfp410, Zfp414, Zfp446, Zfp451, Zfp46, Zfp511, Zfp513, Zfp52, Zfp523, Zfp566, Zfp57, Zfp579, Zfp612, Zfp623, Zfp639, Zfp641, Zfp653, Zfp658, Zfp688, Zfp692, Zfp7, Zfp707, Zfp715, Zfp777, Zfp788, Zfp821, Zfp825, Zfp865, Zfp90, Zfp932, Zfp945, Zfp948, Zfp950, Zfp956, Zfp970, Zfp971, Zfp983, Zfpl1, Zfta, Zkscan3, Zmat5, Zmym1, Zmym5, Zmym6, Zmynd10, Zmynd15, Zmynd8, Znhit1, Znrd2, Znrf1, Zpr1, Zranb1, Zscan18, Zscan26, Zscan30, Zup1 (PMID 38685157)
- Abcd2, Acsl6, Adam11, Adamts3, Adgrb3, Afg2b, Ahcy, Amy1, Ano3, Arg2, Arhgap22, Ascl1, Asic4, Atoh1, Barhl1, Barhl2, Bhlhe23, Brsk2, Cabp1, Cacna1g, Cacna1i, Cacng2, Cacng3, Cacng4, Cacng5, Cadm3, Camkv, Cbfa2t3, Cbln1, Ccdc15, Cdh20, Cdh24, Cdh4, Cdh6, Cdh8, Cdk5r1, Celf3, Celf4, Celf5, Chd5, Chrna4, Chst8, Cilp2, Cnmd, Cnnm1, Cnpy1, Cntnap2, Col20a1, Cpne5, Crabp1, Crabp2, Crhbp, Crx, Cryaa, Cryba1, Crybb1, Cryga, Crygc, Cryge, Csmd2, Cx3cl1, Cxcl14, Dbx1, Dcc, Ddn, Diras1, Diras2, Dleu7, Dlx1, Dlx1as, Dlx2, Dlx6os1, Dmbx1, Dmrta2, Dnah8, Dner, Draxin, Dscaml1, Duxbl1, E2f8, Ednrb, Elfn2, Emx2, Eno2, Epha10, Epha8, Erbb4, Evx2, Fam124a, Fam163a, Fam181a, Fam181b, Fam193b, Ripor2, Fam78b, Fam81a, Lratd1, Fas, Fezf1, Fibcd1, Fign, Firre, Fmo1, Foxn4, Gad2, Galnt12, Galnt6, Galnt9, Garem2, Gas1, Gcnt4, Gdf1, Gdf7, Gjd2, Glyctk, Gmnc, Got1l1, Gpr156, Grem2, Grik1, Grik2, Grm2, Grm4, Gucy2e, Hdac10, Hpgd, Hrk, Hspa1a, Hspb2, Igfbp1, Igfbpl1, Igflr1, Igsf21, Il18, Il4i1, Il4i1b, Ildr2, Inka2, Iqck, Irx1, Itgb2, Kcna1, Kcna5, Kcnc1, Kcnh1, Kcnh4, Kcnj11, Kcnq4, Large2, Ldb2 (PMID 30951980)
- Leng8, Lgi4, Lhx1os, Lhx2, Lhx5, Lhx9, Lime1, Lin28b, Lix1, Lmo1, Lmo3, Luzp2, Ly6h, Mab21l1, Mab21l2, Malat1, Mamld1, Mamstr, Mapk10, Mcrip2, Mdga1, Meg3, Miat, Mir100hg, Mir124-2hg, Mir124a-1hg, Mir686, Msx3, Mtcl3, Muc1, Myot, Naip5, Nckap5, Ndst3, Necab1, Necab2, Necab3, Neurod1, Ngef, Nkain4, Nlgn3, Nptxr, Npy, Nr2e1, Ntaq1, Ntrk2, Ntrk3, Nxph4, Olig2, Onecut1, Onecut2, Otog, Otx1, Pantr1, Pax2, Pax3, Pax6, Pax7, Pax8, Pbld1, Pcdh19, Pcdh20, Pcdhac2, Pcdhb4, Pcp4l1, Pcsk2, Pde1b, Pde2a, Pidd1, Pitpnm3, Pitx1, Plcd4, Plp1, Pmaip1, Pnoc, Pou4f1, Ppp2r2b, Ppp2r2c, Ppp4r1l-ps, Prdm12, Prelid3a, Prima1, Prrt4, Ptprt, Ptprz1, Pvt1, Rai2, Rasgrp1, Rbfox3, Rd3, Rec8, Reln, Rfx4, Rgs16, Rgs8, Rimbp3, Rin1, Rn28s1, Rnf152, Rps6kl1, Rspo1, Rspo2, Rtn4rl1, Rtn4rl2, Scn1a, Scrt1, Scrt2, Scube1, Scube2, Scube3, Scx, Serpina3f, Serpina3g, Serpina3k, Serpina3m, Serpina3n, Serpinb1a, Sez6, Sez6l, Sez6l2, Sfrp4, Sgpp2, Shisa8, Shox2, Sim2, Slc17a6, Slc17a7, Slc17a9, Slc1a2, Slc1a6, Slc35f1, Slc45a3, Slc6a11, Slitrk2, Smc1b, Smoc1, Sncb, Snhg11, Snhg15, Snhg20, Soat2, Sox14, Sp6, Srgn, Srrm4, Stmn4, Stum, Sv2b, Svop, Synm (PMID 30951980)
- Syt1, Tbc1d30, Tbr1, Tdh, Tenm2, Tfap2a, Tfap2b, Tfap2d, Tfap2e, Tmem132b, Tmem198, Tmem254, Trim66, Trp53cor1, Trpm6, Tspan8, Tspoap1, Unc5c, Uncx, Wfdc1, Wnt10b, Wnt3, Wnt3a, Wnt8b, Wscd1, Wscd2, Xkr7, Xlr5c, Zbtb32, Zfp385b, Zfp503, Zfp600, Zic1, Zic2, Zic4, Zic5 (PMID 30951980)
- Abca4, Alas2, Aqp1, Bmp3, Ca13, Cdh3, Cldn1, Cldn2, Col24a1, Col8a1, Cpz, Dsp, Fat2, Fezf2, Foxc2, Hba-a1, Hba-a2, Hbb-bt, Hcrtr1, Igfbp2, Igfbp6, Isg20, Islr, Itgbl1, Kcne2, Kcnj13, Kl, Mfrp, Msln, Neurod6, Npr3, Nr4a2, Ntsr1, Nxph3, Prr32, Prss12, Prss35, Rbm47, Satb2, Scara5, Shisa3, Sidt1, Six2, Sla, Slc13a4, Slc26a7, Slc30a3, Slc47a1, Slc4a5, Smoc2, Sostdc1, Sstr3, Tmem72, Trabd2b, Ttr, Vegfd (PMID 36706583)
- Bmi1, Ccnd1, Chga, Ctnnb1, Dll1, Dll4, Hes1, Lgr5, Lyz1, Msi1, Muc2, Myc, Notch1, Ocln, Olfm4, Psen1, Sfrp2, Tjp1 (PMID 35278557)
- Atp6-ps, Bmal1, Col5a3, Cys1, Gas7, Hspa1b, Nr4a3, Rpl10-ps1, Rpl10-ps3, Ucp3 (PMID 37611474)
- Atp6v0a1, Atp6v0d2, H2-T23, Hexb, Hyal1, Idua, Pik3c3, Psme2b, Vamp7 (PMID 35387338)
- Arx, Foxo1, Mafb (PMID 36674557)
- Cfd, Plin1 (PMID 30959087)
- Got2, Kyat3 (PMID 38266696)
- Il10, Tgfb1 (PMID 31453682)
- G6pc1 (PMID 30145421)

The compound affects the expression of mRNA:
- Afp, Alx4, Amn, Apob, Bmp6, Cdhr1, Cers1, Chac1, Chrdl1, Col1a2, Col8a2, Cp, Cubn, Cxcl12, Dusp4, Edn1, Emilin3, Eomes, Fam107a, Fezf2, Gata3, Gpx2, H2ac13, H2ac19, Islr2, Mest, Mfsd2a, Mical2, Mir8114, Mybpc1, Myh3, Myl4, Mylk, Myom1, Ndnf, Npnt, Ntm, Pakap, Pla2g4b, Prkg1, Ptgds, Pwwp4b, Robo3, Ddi2, Samd5, Sema3a, Six3, Snurf, Tal1, Tcf7l2, Tcim, Trh, Vegfc, Wnt4 (PMID 30951980)
- Abcc2, Atp7b, C1qtnf1, Ccdc107, Ccnd2, Cimip2a, Cyp39a1, Elmo1, Gadd45g, Hk2, Idi1, Klf2, Mir22hg, Mrc1, Mt2, Ndufa5, Papln, Pdp2, R3hdml, Rogdi, Sbsn, Scd1, Selenow, Sesn2, Slc10a2, Socs1, Steap4, Tsku, Zfp169 (PMID 38685157)
- Bub1b, Canx, Cdk1, Dbf4, Gusb, Psme2 (PMID 35387338)

The compound results in increased expression of protein:
- Aif1, Haao, Ido1, Kmo, Slc7a5, Tdo2 (PMID 38266696)
- Hif1a, Hk2, Pkm, Slc2a1 (PMID 34147605)
- Il10, Il1b, Il4, Tnf (PMID 35278557)
- H2ax, Sod2, Trp53 (PMID 29102535)
- Fabp4 (PMID 38388800)
- Gpt (PMID 36632902)

The compound results in decreased expression of protein:
- Dbn1, Dlg4, Gfap, Qprt, Syn1, Tph1, Tph2 (PMID 38266696)
- Lyz1, Mki67, Muc2 (PMID 35278557)

The compound results in increased secretion of protein:
- Il1b, Il6, Tnf (PMID 31453682)
- Lep (PMID 31820560)

The compound results in decreased expression of protein modified form:
- Akt1, Gsk3b (PMID 32750123)

The compound results in decreased secretion of protein:
- Il10, Tgfb1 (PMID 31453682)

The compound affects the expression of protein:
- Aadat (PMID 38266696)

The compound results in increased phosphorylation of protein:
- Akt1 (PMID 34147605)

The compound binds to protein modified form:
- Ppara (PMID 28411541)

Interactions in context:
- [the compound co-treated with Tretinoin] results in decreased expression of ABCA1 mRNA (PMID 30951980)
- [the compound co-treated with Tretinoin] results in decreased expression of ABCB1B mRNA (PMID 30951980)
- [the compound co-treated with Tretinoin] results in decreased expression of ACTA2 mRNA (PMID 30951980)
- [the compound co-treated with Tretinoin] results in decreased expression of ACTG2 mRNA (PMID 30951980)
- [the compound co-treated with Tretinoin] results in decreased expression of ACTN1 mRNA (PMID 30951980)
- [the compound co-treated with Tretinoin] results in decreased expression of ADAMTS1 mRNA (PMID 30951980)
- [the compound co-treated with Tretinoin] results in decreased expression of ADAMTS2 mRNA (PMID 30951980)
- [the compound co-treated with Tretinoin] results in decreased expression of ADAMTS5 mRNA (PMID 30951980)
- [the compound co-treated with Tretinoin] results in decreased expression of ADGRA2 mRNA (PMID 30951980)
- [the compound co-treated with Tretinoin] results in decreased expression of ADGRE5 mRNA (PMID 30951980)
- [the compound co-treated with Tretinoin] results in decreased expression of ADGRG6 mRNA (PMID 30951980)
- [the compound co-treated with Tretinoin] results in decreased expression of AHNAK mRNA (PMID 30951980)
- 2-(4-morpholinyl)-8-phenyl-4H-1-benzopyran-4-one inhibits the reaction [the compound results in increased phosphorylation of AKT1 protein] (PMID 34147605)
- Fulvestrant inhibits the reaction [the compound results in increased phosphorylation of AKT1 protein] (PMID 34147605)
- [the compound co-treated with Tretinoin] results in decreased expression of ALG8 mRNA (PMID 30951980)
- [the compound co-treated with Tretinoin] results in decreased expression of ANGPTL4 mRNA (PMID 30951980)
- [the compound co-treated with Tretinoin] results in decreased expression of ANO3 mRNA (PMID 30951980)
- [the compound co-treated with Tretinoin] results in decreased expression of ANXA1 mRNA (PMID 30951980)
- [the compound co-treated with Tretinoin] results in decreased expression of ANXA2 mRNA (PMID 30951980)
- [the compound co-treated with Tretinoin] results in decreased expression of ANXA3 mRNA (PMID 30951980)
- [the compound co-treated with Tretinoin] results in decreased expression of ANXA5 mRNA (PMID 30951980)
- [the compound co-treated with Tretinoin] results in decreased expression of ANXA6 mRNA (PMID 30951980)
- [the compound co-treated with Tretinoin] results in decreased expression of ANXA7 mRNA (PMID 30951980)
- [the compound co-treated with Tretinoin] results in decreased expression of AP5S1 mRNA (PMID 30951980)
- [the compound co-treated with LIF protein] results in decreased expression of APOB mRNA (PMID 30951980)
- [the compound co-treated with LIF protein] results in decreased expression of AQP3 mRNA (PMID 30951980)
- [the compound co-treated with Tretinoin] results in decreased expression of ARHGEF5 mRNA (PMID 30951980)
- [the compound co-treated with Tretinoin] results in decreased expression of ARPC1B mRNA (PMID 30951980)
- [the compound co-treated with Tretinoin] results in decreased expression of ASS1 mRNA (PMID 30951980)
- [the compound co-treated with Tretinoin] results in decreased expression of ATF3 mRNA (PMID 30951980)
- [the compound co-treated with Tretinoin] results in increased expression of ATP6V0C mRNA (PMID 30951980)
- [the compound co-treated with Tretinoin] results in decreased expression of AXL mRNA (PMID 30951980)
- [the compound co-treated with Tretinoin] results in decreased expression of B2M mRNA (PMID 30951980)
- [the compound co-treated with Tretinoin] results in decreased expression of B4GALT1 mRNA (PMID 30951980)
- [the compound co-treated with Tretinoin] results in decreased expression of BAG3 mRNA (PMID 30951980)
- [the compound co-treated with Tretinoin] results in decreased expression of BGN mRNA (PMID 30951980)
- [the compound co-treated with Tretinoin] results in decreased expression of BHLHE40 mRNA (PMID 30951980)
- [the compound co-treated with Tretinoin] results in decreased expression of BMP4 mRNA (PMID 30951980)
- [the compound co-treated with Tretinoin] results in decreased expression of BMPER mRNA (PMID 30951980)
- [the compound co-treated with Tretinoin] results in decreased expression of CACNG7 mRNA (PMID 30951980)
- [the compound co-treated with Tretinoin] results in decreased expression of CAPN6 mRNA (PMID 30951980)
- [the compound co-treated with Tretinoin] results in decreased expression of CAR2 mRNA (PMID 30951980)
- [the compound co-treated with Tretinoin] results in decreased expression of CCDC80 mRNA (PMID 30951980)
- [the compound co-treated with Tretinoin] results in decreased expression of CCN1 mRNA (PMID 30951980)
- [the compound co-treated with Tretinoin] results in decreased expression of CCN2 mRNA (PMID 30951980)
- [the compound co-treated with Tretinoin] results in decreased expression of CCN4 mRNA (PMID 30951980)
- [the compound co-treated with Tretinoin] results in decreased expression of CD248 mRNA (PMID 30951980)
- [the compound co-treated with Tretinoin] results in decreased expression of CD40 mRNA (PMID 30951980)
- [the compound co-treated with Tretinoin] results in decreased expression of CD44 mRNA (PMID 30951980)
- [the compound co-treated with Tretinoin] results in decreased expression of CD55 mRNA (PMID 30951980)
- [the compound co-treated with Tretinoin] results in decreased expression of CDC42EP1 mRNA (PMID 30951980)
- [the compound co-treated with Tretinoin] results in decreased expression of CDCP1 mRNA (PMID 30951980)
- [the compound co-treated with Tretinoin] results in decreased expression of CDH1 mRNA (PMID 30951980)
- [the compound co-treated with Tretinoin] results in decreased expression of CDH3 mRNA (PMID 30951980)
- [the compound co-treated with Tretinoin] results in decreased expression of CDKN2B mRNA (PMID 30951980)
- [the compound co-treated with LIF protein] results in increased expression of CERS1 mRNA (PMID 30951980)
- [the compound co-treated with Tretinoin] results in decreased expression of CERS1 mRNA (PMID 30951980)
- [Dietary Fats co-treated with the compound] results in increased expression of CHKA mRNA (PMID 36632902)
- [the compound co-treated with Tretinoin] results in decreased expression of CHRNB1 mRNA (PMID 30951980)
- [the compound co-treated with Tretinoin] results in decreased expression of CLDN3 mRNA (PMID 30951980)
- [the compound co-treated with Tretinoin] results in decreased expression of CLDN4 mRNA (PMID 30951980)
- [the compound co-treated with Tretinoin] results in decreased expression of CLDN6 mRNA (PMID 30951980)
- [the compound co-treated with Tretinoin] results in decreased expression of CLU mRNA (PMID 30951980)
- [the compound co-treated with Tretinoin] results in decreased expression of CMTM3 mRNA (PMID 30951980)
- [the compound co-treated with Tretinoin] results in decreased expression of CNN1 mRNA (PMID 30951980)
- [the compound co-treated with Tretinoin] results in decreased expression of CNN2 mRNA (PMID 30951980)
- [the compound co-treated with Tretinoin] results in decreased expression of COL12A1 mRNA (PMID 30951980)
- [the compound co-treated with Tretinoin] results in decreased expression of COL16A1 mRNA (PMID 30951980)
- [the compound co-treated with Tretinoin] results in decreased expression of COL1A1 mRNA (PMID 30951980)
- [the compound co-treated with Tretinoin] results in decreased expression of COL1A2 mRNA (PMID 30951980)
- [the compound co-treated with Tretinoin] results in decreased expression of COL2A1 mRNA (PMID 30951980)
- [the compound co-treated with Tretinoin] results in decreased expression of COL3A1 mRNA (PMID 30951980)
- [the compound co-treated with Tretinoin] results in decreased expression of COL4A1 mRNA (PMID 30951980)
- [the compound co-treated with Tretinoin] results in decreased expression of COL4A2 mRNA (PMID 30951980)
- [the compound co-treated with Tretinoin] results in decreased expression of COL5A1 mRNA (PMID 30951980)
- [the compound co-treated with Tretinoin] results in decreased expression of COL5A2 mRNA (PMID 30951980)
- [the compound co-treated with Tretinoin] results in decreased expression of COL5A3 mRNA (PMID 30951980)
- [the compound co-treated with Tretinoin] results in decreased expression of COL6A1 mRNA (PMID 30951980)
- [the compound co-treated with Tretinoin] results in decreased expression of COL6A2 mRNA (PMID 30951980)
- [the compound co-treated with Tretinoin] results in decreased expression of COL6A3 mRNA (PMID 30951980)
- [the compound co-treated with Tretinoin] results in decreased expression of COL8A1 mRNA (PMID 30951980)
- [the compound co-treated with Tretinoin] results in decreased expression of COX8A mRNA (PMID 30951980)
- [the compound co-treated with Tretinoin] results in decreased expression of CPZ mRNA (PMID 30951980)
- [the compound co-treated with Tretinoin] results in decreased expression of CREB3L1 mRNA (PMID 30951980)
- [the compound co-treated with Tretinoin] results in decreased expression of CREB3L2 mRNA (PMID 30951980)
- [the compound co-treated with Tretinoin] results in decreased expression of CRISPLD2 mRNA (PMID 30951980)
- [the compound co-treated with Tretinoin] results in decreased expression of CRTAP mRNA (PMID 30951980)
- [the compound co-treated with Tretinoin] results in decreased expression of CRYAB mRNA (PMID 30951980)
- [the compound co-treated with Tretinoin] results in decreased expression of CSRNP1 mRNA (PMID 30951980)
- [the compound co-treated with LIF protein] results in decreased expression of CUBN mRNA (PMID 30951980)
- [the compound co-treated with Tretinoin] results in decreased expression of CYBA mRNA (PMID 30951980)
- [the compound co-treated with Tretinoin] results in decreased expression of CYP1B1 mRNA (PMID 30951980)
- [Dietary Fats co-treated with the compound] results in increased expression of CYP2C55 mRNA (PMID 36632902)
- [Dietary Fats co-treated with the compound] results in decreased expression of CYP4A10 mRNA (PMID 36632902)
- [Dietary Fats co-treated with the compound] results in decreased expression of CYP4A14 mRNA (PMID 36632902)
- [the compound co-treated with Tretinoin] results in decreased expression of CYP4F16 mRNA (PMID 30951980)
- [the compound co-treated with Tretinoin] results in decreased expression of DAB2 mRNA (PMID 30951980)
- [the compound co-treated with Tretinoin] results in decreased expression of DAD1 mRNA (PMID 30951980)
- [the compound co-treated with Tretinoin] results in decreased expression of DAZL mRNA (PMID 30951980)
- [the compound co-treated with Tretinoin] results in decreased expression of DCN mRNA (PMID 30951980)
- [the compound co-treated with Tretinoin] results in decreased expression of DDR2 mRNA (PMID 30951980)
- [the compound co-treated with Tretinoin] results in decreased expression of DGKB mRNA (PMID 30951980)
- [the compound co-treated with Tretinoin] results in decreased expression of DLK1 mRNA (PMID 30951980)
- [the compound co-treated with Tretinoin] results in decreased expression of DMRTC1C2 mRNA (PMID 30951980)
- [the compound co-treated with LIF protein] results in decreased expression of DNAH8 mRNA (PMID 30951980)
- [the compound co-treated with Tretinoin] results in decreased expression of DPM3 mRNA (PMID 30951980)
- [the compound co-treated with Tretinoin] results in decreased expression of DSC2 mRNA (PMID 30951980)
- [the compound co-treated with Tretinoin] results in decreased expression of DSG2 mRNA (PMID 30951980)
- [the compound co-treated with LIF protein] results in increased expression of DUXBL1 mRNA (PMID 30951980)
- [the compound co-treated with Tretinoin] results in increased expression of DUXBL1 mRNA (PMID 30951980)
- [the compound co-treated with Tretinoin] results in decreased expression of ECM1 mRNA (PMID 30951980)
- [the compound co-treated with Tretinoin] results in decreased expression of EGFL6 mRNA (PMID 30951980)
- [the compound co-treated with Tretinoin] results in decreased expression of EGFR mRNA (PMID 30951980)
- [the compound co-treated with Tretinoin] results in decreased expression of EGR1 mRNA (PMID 30951980)
- [the compound co-treated with Tretinoin] results in increased expression of EIF3J1 mRNA (PMID 30951980)
- [the compound co-treated with Tretinoin] results in decreased expression of EMILIN1 mRNA (PMID 30951980)
- [the compound co-treated with Tretinoin] results in decreased expression of EMP1 mRNA (PMID 30951980)
- [the compound co-treated with Tretinoin] results in decreased expression of ENPP1 mRNA (PMID 30951980)
- [the compound co-treated with Tretinoin] results in decreased expression of EPCAM mRNA (PMID 30951980)
- [the compound co-treated with Tretinoin] results in decreased expression of EPHA2 mRNA (PMID 30951980)
- [the compound co-treated with Tretinoin] results in decreased expression of EPHX1 mRNA (PMID 30951980)
- [the compound co-treated with Tretinoin] results in decreased expression of EPS8L2 mRNA (PMID 30951980)
- [the compound co-treated with Tretinoin] results in decreased expression of ERBB3 mRNA (PMID 30951980)
- [the compound co-treated with Tretinoin] results in decreased expression of ESRP1 mRNA (PMID 30951980)
- [Dietary Fats co-treated with the compound] results in decreased expression of ETNK2 mRNA (PMID 36632902)
- [the compound co-treated with Tretinoin] results in decreased expression of ETS1 mRNA (PMID 30951980)
- [the compound co-treated with Tretinoin] results in decreased expression of ETV5 mRNA (PMID 30951980)
- [the compound co-treated with Tretinoin] results in decreased expression of EVA1B mRNA (PMID 30951980)
- [the compound co-treated with Tretinoin] results in decreased expression of F11R mRNA (PMID 30951980)
- [the compound co-treated with Tretinoin] results in decreased expression of F3 mRNA (PMID 30951980)
- [the compound co-treated with Tretinoin] results in decreased expression of FAM198B mRNA (PMID 30951980)
- [the compound co-treated with Tretinoin] results in decreased expression of FAS mRNA (PMID 30951980)
- [Dietary Fats co-treated with the compound] results in increased expression of FASN mRNA (PMID 36632902)
- [the compound co-treated with Tretinoin] results in decreased expression of FBLN2 mRNA (PMID 30951980)
- [the compound co-treated with Tretinoin] results in decreased expression of FBLN5 mRNA (PMID 30951980)
- [the compound co-treated with Tretinoin] results in decreased expression of FBN1 mRNA (PMID 30951980)
- [the compound co-treated with Tretinoin] results in decreased expression of FBN2 mRNA (PMID 30951980)
- [the compound co-treated with Tretinoin] results in decreased expression of FHL3 mRNA (PMID 30951980)
- [the compound co-treated with Tretinoin] results in decreased expression of FIBIN mRNA (PMID 30951980)
- [the compound co-treated with Tretinoin] results in decreased expression of FILIP1L mRNA (PMID 30951980)
- [the compound co-treated with LIF protein] results in increased expression of FIRRE mRNA (PMID 30951980)
- [the compound co-treated with Tretinoin] results in decreased expression of FKBP10 mRNA (PMID 30951980)
- [the compound co-treated with Tretinoin] results in decreased expression of FLNA mRNA (PMID 30951980)
- [the compound co-treated with Tretinoin] results in decreased expression of FLNB mRNA (PMID 30951980)
- [the compound co-treated with Tretinoin] results in decreased expression of FLNC mRNA (PMID 30951980)
- [the compound co-treated with Tretinoin] results in decreased expression of FLT1 mRNA (PMID 30951980)
- [the compound co-treated with Tretinoin] results in decreased expression of FN1 mRNA (PMID 30951980)
- [the compound co-treated with Tretinoin] results in decreased expression of FNDC10 mRNA (PMID 30951980)
- [the compound co-treated with Tretinoin] results in decreased expression of FOSL2 mRNA (PMID 30951980)
- [the compound co-treated with LIF protein] results in decreased expression of FRAS1 mRNA (PMID 30951980)
- [the compound co-treated with Tretinoin] results in decreased expression of FST mRNA (PMID 30951980)
- [the compound co-treated with Tretinoin] results in decreased expression of FSTL1 mRNA (PMID 30951980)
- [the compound co-treated with Tretinoin] results in decreased expression of FXYD3 mRNA (PMID 30951980)
- [the compound co-treated with Tretinoin] results in decreased expression of FZD6 mRNA (PMID 30951980)
- [the compound co-treated with Tretinoin] results in decreased expression of G6PC3 mRNA (PMID 30951980)
- [the compound co-treated with Tretinoin] results in decreased expression of GATA2 mRNA (PMID 30951980)
- [the compound co-treated with Tretinoin] results in decreased expression of GATA4 mRNA (PMID 30951980)
- [the compound co-treated with Tretinoin] results in increased expression of GBP5 mRNA (PMID 30951980)
- [the compound co-treated with Tretinoin] results in decreased expression of GCNT1 mRNA (PMID 30951980)
- [the compound co-treated with Tretinoin] results in decreased expression of GCNT2 mRNA (PMID 30951980)

Compound: bisphenol F (MeSH C000611646)
